daphnetin
Mus musculus, Comparative Toxicogenomics Database, MeSH C039952

Interactions in context:
- daphnetin inhibits the reaction [Dextran Sulfate results in increased expression of BAX protein] (PMID 37209277)
- daphnetin inhibits the reaction [Dextran Sulfate results in decreased expression of BCL2 protein] (PMID 37209277)
- daphnetin inhibits the reaction [Dextran Sulfate results in increased cleavage of CASP3 protein] (PMID 37209277)
- daphnetin inhibits the reaction [Dextran Sulfate results in increased expression of IL1B protein] (PMID 37209277)
- daphnetin inhibits the reaction [Dextran Sulfate results in increased expression of IL6 protein] (PMID 37209277)
- daphnetin inhibits the reaction [Dextran Sulfate results in decreased expression of OCLN protein] (PMID 37209277)
- daphnetin inhibits the reaction [Dextran Sulfate results in decreased expression of TJP1 protein] (PMID 37209277)
- daphnetin inhibits the reaction [Dextran Sulfate results in increased expression of TNF protein] (PMID 37209277)

Effects on cell and tissue processes:
- daphnetin inhibits the reaction [[Dextran Sulfate results in increased detection of oxidative stress] which results in increased abundance of Malondialdehyde], in Colon (PMID 37209277)
- daphnetin inhibits the reaction [Dextran Sulfate results in increased superoxide dismutase activity], in Colon (PMID 37209277)
